# Pyrimidine metabolism
Organism: Homo sapiens
Source: KEGG-PC, pathway

Members (33):
AK3, CAD, CDA, CMPK1, CTPS1, DCK, DCTD, DHODH, DPYD, DPYS, DTYMK, DUT, E7EWK1, ENTPD3, ENTPD5, ITPA, NME5, NT5C, NUDT2, PNP, PNPT1, POLE, POLR3K, Q9UG47, RRM1, TUT4, TYMP, TYMS, UCK1, UMPS, UPB1, UPP2, UPRT